# SSR1
Organism: Homo sapiens
Identifier: P43307
Protein name: Translocon-associated protein subunit alpha

Regulation collected from pathway and interaction resources:
1. Signalling regulators without a cited paper, each acts on SSR1: CDK1 [HPRD, PhosphoSite, iPTMnet, phosphoELM]; TRIM24 [PhosphoPoint]
2. Phosphorylation at Ser268 by CDK1 [HPRD, PhosphoSite, phosphoELM]
3. Binding partners, no direction known: CANX [HINT, IntAct, SPIKE; PMID 17380188, 22314232, 29568061, 35271311]; DKC1 [HPRD, SPIKE; PMID 16169070]; EEF1A1 [HPRD, SPIKE; PMID 16169070]; PTN [HPRD, SPIKE; PMID 16169070, 16713569]; SEC61B [HINT, SPIKE; PMID 17380188, 35271311]; UTP14A [HPRD, SPIKE; PMID 16169070]

Intercellular roles and location: cell surface, intracellular, plasma membrane transmembrane, transmembrane, transmembrane predicted